Pathway figure: Drug permeation pathways of topically administered ophthalmic emulsions to the posterior eye segment
Paper: Emulsion and Emulgel-Based Ophthalmic Drug Delivery Systems. Debadatta Mohapatra, et al. Pharmaceutics. 2025 Dec;17(12). PMC12735968, F4

Caption: Drug permeation pathways of topically administered ophthalmic emulsions to the posterior eye segment. This schematic figure illustrates the major ocular pathways through which drug-loaded ophthalmic emulsions can penetrate ocular tissues following topical administration. The figure highlights the corneal pathway, involving permeation across the tear film and corneal epithelium, followed by (i) aqueous humor, lens and iris, and vitreous to reach the retina, and/or (ii) sclera, choroid, and retinal pigment epithelium (RPE) to reach the posterior retina. It also highlights the conjunctival pathway, where the emulsion globules (i) diffuse through the conjunctiva and pass through the sclera, choroid, and RPE, and/or (ii) diffuse back to cornea, pass through the aqueous humor, lens and iris, and vitreous humor, and/or (iii) diffuse through the blood vessels and systemic circulation to access the posterior segment. The black colored arrows represent corneal pathway, whereas the green colored arrows represent conjunctival pathway
